# UraR regulon

Organism: Ralstonia metallidurans CH34
Source: RegPrecise 3
Regulator type: Transcription factor
Size: 6 genes in 3 operons
Method: comparative genomics reconstruction; positions are relative to the first gene's start codon

Regulated operons:
Operon pucM
  Sites: ATTGTTGACAAT at -235 (score 5.2); ATTGTCAACAAA at -203 (score 5.2)
  pucM (Rmet_0885): 5-hydroxyisourate hydrolase (HIUHase)
Operon atzB
  Site: TTTGTGGACACC at -77 (score 3.4)
  atzB (Rmet_1186): Guanine deaminase (EC 3.5.4.3); Hydroxydechloroatrazine ethylaminohydrolase (EC 3.5.99.3)
Operon uraR-pbuT-COG0726-uraO
  Sites: TTTGTTGACAAT at -152 (score 5.2); ATTGTCAACAAT at -120 (score 5.2)
  uraR (Rmet_0884): Predicted transcriptional regulator for pyrimidine utilization, GntR family
  pbuT (Rmet_0883): Xanthine/uracil permease
  COG0726 (Rmet_0882): putative polysaccharide deacetylase family protein
  uraO (Rmet_0881): Urate oxidase (EC 1.7.3.3)

Biological process: Pyrimidine utilization
Effector: Uracil
Regulator family: GntR/Others
Regulator locus tag: Rmet_0884
Regulog: UraR - Ralstonia
